1,3-beta-Glucan (cpd11791) in ModelSEED biochemistry

formula C6H10O5R2, charge 0, mass 504.0

Synonyms: (1,3-beta-D-Glucosyl)n; (1,3-beta-D-Glucosyl)n+1; (1,3-beta-D-Glucosyl)n-1; 1,3-beta-D-Glucan; [(1->3)-beta-D-glucosyl](n); [(1->3)-beta-D-glucosyl](n+1); [(1->3)-beta-D-glucosyl](n-1)

KEGG C00965, G10477; BiGG 13BDglcn

Formed in:
- UDP-glucose <=> UDP + 1,3-beta-Glucan (rxn09400, EC 2.4.1.34)
- UDP-glucose + 1,3-beta-D-Glucan(n-1) <=> UDP + 1,3-beta-Glucan (rxn12948)
Consumed in:
- H2O + 1,3-beta-Glucan <=> D-Glucose (rxn09611, EC 3.2.1.39)
- H2O + 1,3-beta-Glucan <=> D-Glucose + 1,3-beta-D-Glucan(n-1) (rxn12867)
- Phosphate + 1,3-beta-Glucan <=> Glucose-1-phosphate (rxn15555, EC 2.4.1.30, 2.4.1.97)
- H2O + 1,3-beta-Glucan <=> alpha-D-Glucose (rxn15576, EC 3.2.1.58)
- H2O + 1,3-beta-Glucan <=> beta-D-Glucose (rxn15603, EC 3.2.1.39)